Increase, Kupffer cell activation leads to Increase, Steatohepatitis
Key event relationship 3726, AOP-Wiki
Upstream event: Increase, Kupffer cell activation
Downstream event: Increase, Steatohepatitis

Part of:
- Increased 11β-Hydroxysteroid dehydrogenase type 1 activity leading to MASLD progression via insulin resistance-associated mitochondrial dysfunction (AOP 624)
- Increased 11β-Hydroxysteroid dehydrogenase type 1 activity leading to MASLD progression via insulin resistance-associated oxidative stress (AOP 625)
- Increased 11β-Hydroxysteroid dehydrogenase type 1 activity leading to MASLD progression via insulin resistance-associated endoplasmic reticulum stress (AOP 626)
- Increased 11β-Hydroxysteroid dehydrogenase type 1 activity leading to MASLD progression via lipogenesis-associated mitochondrial dysfunction (AOP 627)
- Increased 11β-Hydroxysteroid dehydrogenase type 1 activity leading to MASLD progression via lipogenesis-associated oxidative stress (AOP 628)
- Increased 11β-Hydroxysteroid dehydrogenase type 1 activity leading to MASLD progression via lipogenesis-associated endoplasmic reticulum stress (AOP 629)